Pathway figure: Major pathways targeted by novel treatment options for pancreatic adenocarcinoma
Paper: Emerging Therapeutic Approaches to Pancreatic Adenocarcinoma: Advances and Future Directions. Chengwei Peng, et al. Curr Treat Options Oncol. 2025 Aug 30;26(10). PMC12511184, F1
Possible Homo sapiens genes, matched automatically to the figure's text: NRG1, ALK, ROS1, ATR, ATM, GRB2, PALB2, BRCA1, RAD51, WEE1

Caption: Major pathways targeted by novel treatment options for pancreatic adenocarcinoma. Created with BioRender
